Tretoquinol (INN)
KEGG drug D08629

Properties:
- Formula: C19H23NO5
- Exact mass: 345.1576
- Mol weight: 345.39

Efficacy:
- Bronchodilator, beta2-Adrenergic receptor agonist

Targets:
- ADRB2

Pathways of the targets:
- Calcium signaling pathway (hsa04020)
- cAMP signaling pathway (hsa04024)
- Neuroactive ligand-receptor interaction (hsa04080)

Interactions:
- Drug interaction

Class:
- Cardiovascular agent
- DG01456  Adrenergic receptor agonist
- DG01455  beta-Adrenergic receptor agonist
- DG01452  beta2-Adrenergic receptor agonist

Classification:
- Anatomical Therapeutic Chemical (ATC) classification > R RESPIRATORY SYSTEM > R03 DRUGS FOR OBSTRUCTIVE AIRWAY DISEASES > R03A ADRENERGICS, INHALANTS > R03AC Selective beta-2-adrenoreceptor agonists > R03AC09 Tretoquinol
- Anatomical Therapeutic Chemical (ATC) classification > R RESPIRATORY SYSTEM > R03 DRUGS FOR OBSTRUCTIVE AIRWAY DISEASES > R03C ADRENERGICS FOR SYSTEMIC USE > R03CC Selective beta-2-adrenoreceptor agonists > R03CC09 Tretoquinol
- Drug groups > Cardiovascular agent > DG01456  Adrenergic receptor agonist > DG01455  beta-Adrenergic receptor agonist > DG01452  beta2-Adrenergic receptor agonist > DG01049  Tretoquinol
- Target-based classification of drugs > G Protein-coupled receptors > Rhodopsin family > Adrenaline > ADRB2

Comment:
- ATC code: R03AC09 R03CC09
- Chemical structure group: DG01049
- Product (DG01049): D05037<JP>

Cross-references:
- CAS: 30418-38-3
- PubChem: 96025313
- LigandBox: D08629
- NIKKAJI: J60.102K
